Candidate Homo sapiens genes, from OCR of the figure and alias matching: ADAM10, ADAM17, TGFA, AREG, EGF, BTC, HBEGF, NRG1, EREG, CDH1, VCAM1, DLL4, DLL1, JAG1, CD44, IVL

Caption: Diverse extracellular signaling pathways are regulated by A disintegrin and metalloproteinase (ADAM)-mediated shedding events. (a) TNFα/TNFR signaling pathway. ADAM17 is the principal protease responsible for the cleavage of the TNFαligand and both TNFR1 and TNFR2 receptors, all of which are type II transmembrane proteins. (i ) Membrane-anchored TNFα (mTNFα) precursors engage in juxtacrine signaling with cell surface TNFRs, particularly high-affinity TNFR2 receptors. (ii ) ADAM17 cleaves mTNFαto release soluble TNFαligand (sTNFα) that can bind to cell surface TNFRs in an autocrine or paracrine manner. (iii ) ADAM17 can also cleave TNFRs, reducing the level of functional TNFR signaling at the cell surface. Soluble TNFRs (sTNFRs) can act as decoy receptors by sequestering sTNFα. (b) ErbB ligand/ErbB receptor signaling pathway. Multiple ADAMs, particularly ADAM10 and ADAM17, are responsible for cleaving different ErbB ligands and ErbB receptors, which are all type I transmembrane proteins. Both ADAM10 and ADAM17 cleave several ErbB ligands, such as HB-EGF and neuregulin (NRG1), under different experimental conditions. Mouse genetic loss-of-function studies have implicated other ADAMs (e.g., ADAM9 and ADAM19) in the processing of ErbB ligands (not shown). (i ) Membrane-anchored ErbB ligand precursors, such as HB-EGF, engage in juxtacrine signaling with cell surface ErbB receptors. (ii ) ADAM10 and ADAM17 cleave different membrane-anchored ErbB ligands, releasing soluble ligands that function in an autocrine or paracrine manner. (iii ) ADAM10 and ADAM17 can cleave ERBB2 and ERBB4 receptors, respectively, reducing functional ErbB receptor signaling at the cell surface. Soluble ErbB receptors can act as decoy receptors, and soluble ERBB2 (sERBB2) can reduce the therapeutic efficacy of neutralizing antibodies against ERBB2 receptors. (c) IL-6 trans-signaling. The IL-6 receptor (IL-6R) can be cleaved by ADAM10 and ADAM17, but ADAM specificity is species dependent. In classical IL-6 signaling, IL-6 binds to cell surface IL-6R, which recruits two molecules of GP130 into a functional ligand/receptor signaling complex. However, in IL-6 trans-signaling, IL-6R is cleaved by either ADAM10 or 17 to release soluble IL-6R (sIL-6R) that can bind to soluble IL-6 ligand. The IL-6/sIL-6R complex has high affinity for cells expressing GP130 receptor and activates them. Classic IL-6 signaling mediates the activation of anti-inflammatory and regenerative pathways, whereas IL-6 trans-signaling is primarily observed in inflammatory and stress conditions. (d ) Cell adhesion. ADAM10 and ADAM17 cleave different cell adhesion molecules that alter cell-cell interactions. (i ) Homotypic E-cadherin protein interactions are involved in maintaining adherens junction formation between epithelial cells. ADAM10 cleaves E-cadherin, resulting in (ii ) decreased cell-cell interaction and altered epithelial cell migration. (iii ) L-selectin and VCAM1 are examples of cell adhesion molecules involved in leukocyte rolling and adhesion to endothelial cells (not shown). (e) Canonical Notch signaling. ADAM10 initiates the processing and activation of the Notch receptors. (i ) Notch ligand expressed on the signal-sending cell engages the Notch receptor on the signal-receiving cell. (ii ) Normally, the negative regulatory region (NRR) within the Notch receptor masks the α-secretase (S2) cleavage site close to the transmembrane domain. Notch ligand binding to its receptor is proposed to confer a conformational change in the NRR domain, allowing ADAM10 to access the Notch S2 cleavage site. ADAM10 is responsible for cleavage of the NOTCH1, -2, and -3 receptors. (iii ) The Notch remnant is subject to intramembrane proteolysis, in which the γ-secretase complex cleaves within the intramembrane domain at the S3 cleavage site to release the Notch intracellular domain (NICD) into the cytoplasm. After translocation into the nucleus, the NICD associates with other transcriptional cofactors and activates expression of Notch-responsive genes such as Hes1. (iv) Under certain experimental conditions, Notch ligands can be subject to extracellular cleavage by ADAM proteases, such as ADAM17. Notch ligand processing may limit active ligand availability, or it may be involved in ligand sequential processing or bidirectional signaling by the ligand intracellular domain. Alternatively, soluble Notch ligand may bind to and activate Notch receptors via a noncanonical pathway. ( f ) Exosome signaling. ADAM10 and substrates such as L1, CD44, and Notch are enriched in exosomes, providing a mechanism for short- and long-range cellular communication. ADAM10 and its substrates on the cell surface are trafficked through the endosomal compartment and then enriched in intraluminal vesicles (ILVs) produced within multivesicular bodies (MVBs). Upon MVB fusion with the plasma membrane (PM), IVLs are released as exosomes into the extracellular environment. (i ) L1 and CD44 can be shed from ADAM10-expressing exosomes into the extracellular space (not shown). (ii ) Exosomes can also interact with cells at distant cellular sites. In addition, ADAMs may be expressed on ectosomes generated by outward budding of the PM (not shown).
Paper: ADAM Proteases and Gastrointestinal Function. Jennifer C. Jones, et al. Annu Rev Physiol. ;78:243-276. PMC4927194, Figure 2
Pathway figure: Diverse extracellular signaling pathways are regulated by A disintegrin and metalloproteinase (ADAM)-mediated shedding events
